The Bacillus Gap Junction-like Channel-forming Complex (GJ-CC) Family (TC 1.A.34)

Transporter Classification Database family. Class 1: Channels/Pores; subclass 1.A: α-Type Channels.

SpoIIQ and SpoIIIAH (See 9.B.70.1.1) have been reported to form a channel connecting the B. subtilis mother cell to the pre-forespore. SpoIIIAA-AH are encoded within a single operon and may function as a protein secretion system. SpoIIQ and SpoIIAA-AH are produced in the mother cell under σE control and are normally required for activation of σG in the forespore by σE in the mother cell. Possibly these two proteins form a channel linking the two compartments of the Bacillus sporangium (Camp and Losick, 2008).

Meisner et al., 2008 showed that SpoIIIAH is targeted to the forespore membrane. Both SpoIIIAH (218 aas) and SpoIIQ (283 aas) have single N-terminal TMSs with the bulk of the protein on the outside. They have affinity for each other in their extracytoplasmic domains. Consquently they may abut each other to form a trans 2-membrane pore, allowing the mother cell to feed and signal to the forespore. The pore appears to be large enough to transport proteins.

SpoIIIAH is similar to YscJ/FliF of the type III and flagellar systems of enteric bacteria, and like them, forms ring structures (Meisner et al., 2008). Camp and Losick, 2009 have suggested that the channel formed by SpoIIQ and SpoIIIAH is like a 'feeding tube', like a gap junction of animal cells (see also Kroos, 2009).